Curated chemical-gene interactions, Comparative Toxicogenomics Database
Organism: Cavia porcellus

Interactions in context:
- ANPEP protein results in increased metabolism of the compound (PMID 11732752)

Compound: alanyl-4-methoxy-2-naphthylamide (MeSH C115761)
